Regulon: Rex regulon
Species: Desulfovibrio desulfuricans subsp. desulfuricans str. ATCC 27774
Database: RegPrecise 3
Biological process: Energy metabolism
Effector: NADH
Regulator family: Rex
Regulator locus tag: Ddes_2257
Regulog: Rex - Desulfovibrionales
Regulator type: Transcription factor
Regulation mode: repressor
Size: 31 genes in 8 operons
Method: comparative genomics reconstruction; positions are relative to the first gene's start codon

Regulated operons:
- dsrA-dsrB-dsrD. Site: ATTTTTAAATATAAAACAAA at -209 (score 4). Genes: dsrA (Ddes_0921): Sulfite reductase alpha subunit (EC 1.8.99.1); dsrB (Ddes_0920): Sulfite reductase beta subunit (EC 1.8.99.1); dsrD (Ddes_0919): Dissimilatory sulfite reductase D.
- atpF1-atpF2-atpH-atpA-atpG-atpD-atpC. Site: CTTGCGAAATTTGTCACCAA at -113 (score 5). Genes: atpF1 (Ddes_2183): ATP synthase B' chain (EC 3.6.3.14); atpF2 (Ddes_2184): ATP synthase F0, B subunit; atpH (Ddes_2185): ATP synthase delta chain (EC 3.6.3.14); atpA (Ddes_2186): ATP synthase alpha chain (EC 3.6.3.14); atpG (Ddes_2187): ATP synthase gamma chain (EC 3.6.3.14); atpD (Ddes_2188): ATP synthase beta chain (EC 3.6.3.14); atpC (Ddes_2189): ATP synthase epsilon chain (EC 3.6.3.14).
- ppaC. Site: TTTGTGCTAAAGAGTACAAA at -70 (score 4.4). Genes: ppaC (Ddes_0968): Manganese-dependent inorganic pyrophosphatase (EC 3.6.1.1).
- cooM-cooK-cooL-cooX-cooU-cooH-hypA-cooF. Site: TTTACTATTTTTTTCACGAT at -110 (score 4.3). Genes: cooM (Ddes_1880): Carbon monoxide-induced hydrogenase membrane protein CooM; cooK (Ddes_1881): Carbon monoxide-induced hydrogenase proton translocating subunit CooK @ selenocysteine-containing; cooL (Ddes_1882): Carbon monoxide-induced hydrogenase small subunit CooL; cooX (Ddes_1883): Carbon monoxide-induced hydrogenase iron-sulfur protein CooX; cooU (Ddes_1884): Carbon monoxide-induced hydrogenase NuoC-like protein CooU; cooH (Ddes_1885): Carbon monoxide-induced hydrogenase large subunit CooH; hypA (Ddes_1886): [NiFe] hydrogenase nickel incorporation protein HypA; cooF (Ddes_1887): Carbon monoxide-induced dehydrogenase iron-sulfur protein CooF (EC 1.2.99.2).
- dhcA-rnfC-rnfD-rnfG-rnfE-rnfA-rnfB-Ddes_1244. Site: ACTGTGAAAAATATCACCAA at -214 (score 4.6). Genes: dhcA (Ddes_1237): Decaheme cytochrome c associated with Rnf complex; rnfC (Ddes_1238): Electron transport complex protein RnfC; rnfD (Ddes_1239): Electron transport complex protein RnfD; rnfG (Ddes_1240): Electron transport complex protein RnfG; rnfE (Ddes_1241): Electron transport complex protein RnfE; rnfA (Ddes_1242): Electron transport complex protein RnfA; rnfB (Ddes_1243): Electron transport complex protein RnfB; Ddes_1244: ApbE family lipoprotein.
- apsB-apsA. Site: CTTGTTACTAATTGCGCAAG at -140 (score 4.4). Genes: apsB (Ddes_2130): Adenylylsulfate reductase beta-subunit (EC 1.8.99.2); apsA (Ddes_2129): Adenylylsulfate reductase alpha-subunit (EC 1.8.99.2).
- adk. Site: TGTGTTCTTTTTTGCACAAT at -51 (score 4.6). Genes: adk (Ddes_1956): Adenylate kinase (EC 2.7.4.3).
- sat. Site: TTTGTTAGATTATTCACAAG at -108 (score 5.4). Genes: sat (Ddes_0454): Sulfate adenylyltransferase, dissimilatory-type (EC 2.7.7.4).
